peptidoglycan maturation (meso-diaminopimelate containing)

Organism: Escherichia coli K-12 MG1655
Source: EcoCyc 27.1

Reaction steps:
1. a nascent peptidoglycan with (L-alanyl-γ-D-glutamyl-meso-2,6-diaminopimeloyl-D-alanyl-D-alanine) pentapeptide + ditrans,octacis-undecaprenyldiphospho-N-acetyl-(N-acetylglucosaminyl)muramoyl-L-alanyl-γ-D-glutamyl-meso-2,6-diaminopimeloyl-D-alanyl-D-alanine => a nascent peptidoglycan with (L-alanyl-γ-D-glutamyl-meso-2,6-diaminopimeloyl-D-alanyl-D-alanine) pentapeptide + di-trans,octa-cis-undecaprenyl diphosphate (EC 2.4.1.129; RXN-16650; location: periplasm, periplasmic space (sensu Gram-negative Bacteria))
   enzyme: peptidoglycan glycosyltransferase, encoded by ftsW (b0089); evidence: experimental, PMID 33495624
   enzyme: peptidoglycan glycosyltransferase, encoded by mrcB (b0149); activated by outer membrane lipoprotein - activator of MrcB activity (allosteric), cell division protein FtsN; inhibited by moenomycin, DCB-PV, macarbomycin, chlorobiphenyl vancomycin, teicoplanin, tunicamycin, vancomycin, enduracidin, ristocetin, nisin; evidence: experimental, PMID 6389538, 24821816, 16154998
   enzyme: peptidoglycan glycosyltransferase, encoded by mrdB (b0634); evidence: experimental, PMID 30335755
   enzyme: peptidoglycan glycosyltransferase, encoded by mrcA (b3396); activated by outer membrane lipoprotein - activator of MrcA activity; inhibited by moenomycin; evidence: experimental, PMID 16840781, 17704540
   enzyme: peptidoglycan glycosyltransferase, encoded by mtgA (b3208); cofactors: Ca2+, Mn2+, Co2+; inhibited by vancomycin, EDTA; evidence: experimental, PMID 6368264, 8772200, 18165305
   enzyme: peptidoglycan glycosyltransferase, encoded by pbpC (b2519); inhibited by moenomycin; evidence: experimental, PMID 10542235
2. a nascent peptidoglycan with (L-alanyl-γ-D-glutamyl-meso-2,6-diaminopimeloyl-D-alanyl-D-alanine) pentapeptide + H2O => a nascent peptidoglycan with (L-alanyl-γ-D-glutamyl-meso-2,6-diaminopimeloyl-D-alanine) tetrapeptide + D-alanine (EC 3.4.16.4; RXN-16649; location: periplasm, periplasmic space (sensu Gram-negative Bacteria))
   enzyme: D-alanyl-D-alanine carboxypeptidase, encoded by dacC (b0839); evidence: experimental, PMID 7002918. Note: [PMID 7002918] purified PBPs 5 and 6 to homogeneity and assayed for D-alanine carboxypeptidase activity. PBP6b (DacD), of similar molecular weight to PBP6 and 5, was identified at a later date [PMID 8955390]. Current evidence suggests that PBP6a is not active as a DD-CPase [PMID 27329754]
   enzyme: peptidoglycan DD-carboxypeptidase, encoded by ampH (b0376); evidence: experimental, PMID 22001512. Note: Km M5 (monomer disaccharide pentapeptide, NAcGlc-NAcMur-L-Ala-d-Glu-DAP-d-Ala-d-Ala): 225µM
   enzyme: D-alanyl-D-alanine carboxypeptidase, encoded by dacD (b2010); evidence: experimental, PMID 8955390, 27329754
   enzyme: D-alanyl-D-alanine carboxypeptidase, encoded by dacB (b3182); inhibited by penicillin G (irreversible), imipenem (irreversible); evidence: experimental, PMID 2046551
   enzyme: D-alanyl-D-alanine carboxypeptidase, encoded by dacA (b0632); inhibited by MgCl2, cephalosporin-C, ampicillin, Mg2+, p-chloromercuribenzoate, penicillin G, amidino penicillin, 6-APA; evidence: experimental, PMID 20545860
   enzyme: DD carboxypeptidase, encoded by yfeW (b2430); evidence: experimental, PMID 16402224. Note: YfeW displays a low level of DD carboxypeptidase activity in vitro [PMID 16402224].
   enzyme: peptidoglycan DD-carboxypeptidase, encoded by mrcA (b3396), mrcB (b0149); evidence: experimental, PMID 26370943
3. a nascent peptidoglycan with (L-alanyl-γ-D-glutamyl-meso-2,6-diaminopimeloyl-D-alanine) tetrapeptide + glycine => a nascent peptidoglycan with (L-alanyl-γ-D-glutamyl-meso-2,6-diaminopimeloyl-glycine) tetrapeptide + D-alanine (RXN-16665; location: periplasmic space (sensu Gram-negative Bacteria))
   enzyme: L,D-transpeptidase, encoded by ldtD (b0925); evidence: experimental, PMID 18456808
4. a nascent peptidoglycan with (L-alanyl-γ-D-glutamyl-meso-2,6-diaminopimeloyl-glycine) tetrapeptide => a mature peptidoglycan with (L-alanyl-γ-D-glutamyl-meso-2,6-diaminopimeloyl-glycine) tetrapeptide + H+ + di-trans,octa-cis-undecaprenyl diphosphate (RXN-16691; location: periplasmic space (sensu Gram-negative Bacteria))
   no enzyme is linked to this step in the database
5. a nascent peptidoglycan with (L-alanyl-γ-D-glutamyl-meso-2,6-diaminopimeloyl-D-alanine) tetrapeptide + a peptidoglycan internal segment with (L-alanyl-γ-D-glutamyl-meso-2,6-diaminopimeloyl-D-alanine) tetrapeptide => a nascent peptidoglycan with L,D cross links (meso-diaminopimelate containing) + D-alanine (RXN-16660; location: periplasmic space (sensu Gram-negative Bacteria))
   enzyme: L,D-transpeptidase, encoded by ldtD (b0925); inhibited by Cu2+, doripenem (irreversible), imipenem (irreversible), meropenem (irreversible), ertapenem (irreversible); evidence: experimental, PMID 18456808, 27767957. Note: A catalytic mechanism for the transpeptidase activity has been proposed in [PMID 31015395].
   enzyme: L,D transpeptidase, encoded by ldtE (b1678); evidence: experimental, PMID 17369299, 18456808
   follows step 2
6. a nascent peptidoglycan with L,D cross links (meso-diaminopimelate containing) => a mature peptidoglycan with L,D cross-links (meso-diaminopimelate containing) + di-trans,octa-cis-undecaprenyl diphosphate + H+ (RXN-16690; location: periplasmic space (sensu Gram-negative Bacteria))
   no enzyme is linked to this step in the database
7. a nascent peptidoglycan with (L-alanyl-γ-D-glutamyl-meso-2,6-diaminopimeloyl-D-alanine) tetrapeptide + H2O => a nascent peptidoglycan with (L-alanyl-γ-D-glutamyl-meso-2,6-diaminopimelate) tripeptide + D-alanine (EC 3.4.17.13; RXN-16664; location: periplasmic space (sensu Gram-negative Bacteria))
   enzyme: L,D-carboxypeptidase, encoded by ldtD (b0925); evidence: experimental, PMID 18456808, 27767957
   enzyme: peptidoglycan L,D-carboxypeptidase, encoded by mepH (b1655); evidence: experimental, PMID 34382698
   enzyme: peptidoglycan L,D-carboxypeptidase, encoded by mepS (b2175); evidence: experimental, PMID 23062283
   follows step 2
8. a nascent peptidoglycan with (L-alanyl-γ-D-glutamyl-meso-2,6-diaminopimelate) tripeptide => a mature peptidoglycan with (L-alanyl-γ-D-glutamyl-meso-2,6-diaminopimelate) tripeptide + di-trans,octa-cis-undecaprenyl diphosphate + H+ (RXN-16688; location: periplasmic space (sensu Gram-negative Bacteria))
   no enzyme is linked to this step in the database
9. a nascent peptidoglycan with (L-alanyl-γ-D-glutamyl-meso-2,6-diaminopimeloyl-D-alanine) tetrapeptide => a mature peptidoglycan with (L-alanyl-γ-D-glutamyl-meso-2,6-diaminopimeloyl-D-alanine) tetrapeptide + di-trans,octa-cis-undecaprenyl diphosphate + H+ (RXN-16687; location: periplasmic space (sensu Gram-negative Bacteria))
   no enzyme is linked to this step in the database
   follows step 2
10. a nascent peptidoglycan with (L-alanyl-γ-D-glutamyl-meso-2,6-diaminopimeloyl-D-alanyl-D-alanine) pentapeptide + a peptidoglycan internal segment with (L-alanyl-γ-D-glutamyl-meso-2,6-diaminopimeloyl-D-alanine) tetrapeptide => a nascent peptidoglycan with D,D cross-links (meso-diaminopimelate containing) + D-alanine (EC 3.4.16.4; RXN-16659; location: periplasmic space (sensu Gram-negative Bacteria))
   enzyme: peptidoglycan DD-transpeptidase, encoded by mrcA (b3396); activated by outer membrane lipoprotein - activator of MrcA activity; inhibited by ampicillin, cephalothin, a penicillin, cephaloridine; evidence: experimental, PMID 16840781, 21183073, 21183074
   enzyme: peptidoglycan DD-transpeptidase, encoded by mrcB (b0149); activated by outer membrane lipoprotein - activator of MrcB activity (allosteric); inhibited by vancomycin, moenomycin, aztreonam, ceftriaxone, cephalosporin derivative compound 6, cephradine, amoxicillin, cephalexin, meropenem, cell division coordinator CpoB, cephaloridine, cefazolin, cefaclor, cefoselis sulfate, DQ-2556, penicillin G, ampicillin, cefuroxime, ristocetin, cefsulodin, imipenem, cephapirin, cefadroxil, FK037, cephadroxil, cepharpirin, compound 6; evidence: experimental, PMID 6389538, 16154998, 24821816
   enzyme: peptidoglycan D,D-transpeptidase, encoded by ftsI (b0084); evidence: experimental, PMID 6450748, 3531167
   enzyme: peptidoglycan DD-transpeptidase, encoded by mrdA (b0635); inhibited by faropenem, ceftriaxone, AM-112, imipenem, doripenem, ceftobiprole, penicillin G, mecillinam, cefepime; evidence: author statement, experimental, PMID 3009484, 17658458, 22606933
   follows step 1
11. a nascent peptidoglycan with D,D cross-links (meso-diaminopimelate containing) => a mature peptidoglycan with D,D cross-links (meso-diaminopimelate containing) + di-trans,octa-cis-undecaprenyl diphosphate + H+ (RXN-16689; location: periplasmic space (sensu Gram-negative Bacteria))
   no enzyme is linked to this step in the database
12. a nascent peptidoglycan with (L-alanyl-γ-D-glutamyl-meso-2,6-diaminopimeloyl-D-alanyl-D-alanine) pentapeptide => a mature peptidoglycan with (L-alanyl-γ-D-glutamyl-meso-2,6-diaminopimeloyl-D-alanyl-D-alanine) pentapeptide + di-trans,octa-cis-undecaprenyl diphosphate + H+ (RXN-16685; location: periplasmic space (sensu Gram-negative Bacteria))
   no enzyme is linked to this step in the database
   follows step 1

Genes (18): ftsW, mrcB, mrdB, mrcA, mtgA, pbpC, dacC, ampH, dacD, dacB, dacA, yfeW, ldtD, ldtE, mepH, mepS, ftsI, mrdA

Identifier: PWY0-1586
Pathway class: Peptidoglycan Biosynthesis
Linked pathways: ditrans,octacis-undecaprenyldiphospho-N-acetyl-(N-acetylglucosaminyl)muramoyl-L-alanyl-γ-D-glutamyl-meso-2,6-diaminopimeloyl-D-alanyl-D-alanine -> peptidoglycan biosynthesis I (meso-diaminopimelate containing)
Evidence: experimental
References: PMID 28214390, 29593214, 28233869, 17658458, 22126997

Summary:
The peptidoglycan (PG) or murein sacculus of E. coli K-12 is assembled from monomer subunits of a UDP-linked disaccharide pentapeptide, UDP-N-acetyl-(N-acetylglucosaminyl)muramoyl-L-alanyl-γ-D-glutamyl-meso-2,6-diaminopimeloyl-D-alanyl-D-alanine (also known as UDP-GlcNAc-MurNAc-pentapeptide) which are synthesized in the cytoplasm and converted at the cytoplasmic membrane to the lipid linked molecule, lipid II, which is then flipped across the cytoplasmic membrane by a flippase protein (see peptidoglycan biosynthesis I (meso-diaminopimelate containing)). Mature peptidoglycan is assembled on the outer face of the cytoplasmic membrane through the action of glycosyltransferases, transpeptidases and peptidoglycan hydrolases. 

Peptidoglycan is a heterogeneous polymer and forms a mainly single layer around the cytoplasmic membrane called the sacculus [PMID 18194336]. Its composition is affected by growth conditions and may be altered in mutant strains; the length of mature glycan strands varies [PMID 2285138, 3292521] - the average degree of oligomerization is about 25 to 40 disaccharide units [PMID 17658458]. The length of the peptide stem also varies - di-, tri-, tetra- and pentapeptide containing muropeptides have all been identified - as have different levels of cross-linkage from monomeric peptides to tetrameric peptides [PMID 3292521]. Growing glycan chains remain linked to the lipid carrier (di-trans,octa-cis-undecaprenyl phosphate); the terminal residues of mature strands are GlcNAc and 1,6-anyhdroMurNAc [PMID 357] however the mechanism resulting in release remains unknown - the 7 lytic transglycosylases which cleave PG producing 1,6-anyhdroMurNAc muropeptides during PG recycling and turnover may be involved (see [PMID 22126997]). Recently an inner membrane protein, MltG, with endolytic transglycosylase activity has been characterised which may function as a peptidoglycan terminase [PMID 26507882]. Newly made glycan chains are ~50 disaccharide units long and are trimmed by lytic transglycosylases to a length of ~30 disaccharides within 5 minutes of their synthesis [PMID 2229056].

Glycosyltransferases catalyse the formation of a β1 → 4 N-acetylmuramoyl-N-acetylglucosamine bond between a growing glycan chain and a newly flipped disaccharide pentapeptide (lipid II) monomer releasing a molecule of di-trans,octa-cis-undecaprenyl diphosphate (UPP) for recycling in the process. The growing glycan chain serves as glycosyl donor and the disaccharide monomer is the acceptor [PMID 20017480]. Transpeptidases cross-link the peptide stems of glycan strands within newly synthesized peptidoglycan and between newly made material and preexisting peptidoglycan; they also link outer membrane anchored Braun's lipoprotein (Lpp) to peptidoglycan and catalyse the exchange of carboxy terminal D-alanine residues with glycine or other D-amino acids in the peptide stem. 

DD-transpeptidases catalyse the formation of DD-(or 43-) peptide cross-links between the the D-alanine at position 4 of a pentapeptide stem and the meso-diaminopimelyl residue (m-A2pm) at position 3 of a separate (penta-, tetra- or tri-) peptide stem (a D-Ala → m-A2pm cross-link); LD transpeptidases catalyse the LD-(or 33-) cross-link formation between two m-A2pm residues of separate stems. E. coli K-12 contains bifunctional glycosyltransferases/DD-transpeptidases (MrcA also known as penicillin binding protein 1A or PBP1A, MrcB/PBP1B and PbpC/PBP1C) [PMID 7006606, 16840781, 7001458, 10542235, 16154998], monofunctional DD-transpeptidases (MrdA/PBP2, FtsI/PBP3) [PMID 6297485, 3531167, 22606933], a monofunctional glycosyltransferase (MtgA) [PMID 8772200] and several L,D- transpeptidases (LdtD, LdtE LdtF) which form m-A2pm → m-A2pm cross links within peptidoglycan [PMID 18456808]. A further three LD-transpeptidases (LdtA, LdtC and LdtB) cleave the m-A2pm-d-Ala peptide bond of a peptidoglycan donor stem and transfer the L-centre of the m-A2pm residue to the the C-terminal lysine residue of Braun's lipoprotein [PMID 17369299]. It is not known which LD-transpeptidase(s) catalyse(s) the exchange of D-alanine with glycine and other D-amino acids in tetrapeptide stems. 

The peptidoglycan of E. coli K-12 is characterized by the presence of uncross-linked penta-, tetra-, and tripeptide stems (ie. monomeric stems) in varying proportions. Pentapeptide stems are converted to tetrapeptides by the action of DD carboxypeptidases (primarily DacA or PBP5) which remove the C-terminal D-alanine residue [PMID 7002918] while tripeptide stems are formed by cleavage of the (L)-meso-A2pm →D-Ala bond of tetrapeptide stems. This latter reaction is catalysed by (some of the) LD-transpeptidase enzymes (LdtA, LdtB, LdtC, LdtD and LdtE) which also have LD-carboxypeptidase activity [PMID 18456808]. The amount of dipeptide subunits in isolated murein is low and the mechanism by which they might be formed is not clear.

Peptidoglycan synthases are regulated by multiple protein-protein interactions and different peptidoglycan synthesis complexes appear to be active at different stages of the cell cycle; the interaction of peptidoglycan synthases with cytoskeletal proteins MreB and FtsZ is important during cell elongation and division (reviewed in [PMID 26370943, 22203377]). Subcomplexes of SEDS (shape, elongation, division and sporulation) family proteins with class 2 penicillin binding proteins (transpeptidases) are proposed to be the primary peptidoglycan synthases in cell elongation and division [PMID 27525505] - in E. coli K-12, these roles may be fulfilled by the SEDS proteins MrdB and FtsW and the class 2 PBPs MrdA and FtsI [PMID 27643381]. 

Please note: This pathway has been designed to include many of the reactions that are involved during the assembly of nascent peptidoglycan but the heterogeneous nature of the mature polymer precludes depiction by a single pathway. This pathway does not depict the insertion of newly made peptidoglycan into the existing sacculus - several models for this process have been proposed (see [PMID 9529891, 6369331]). The insertion of new material requires cleavage of mature peptidoglycan and E. coli contains a variety of peptidoglycan hydrolases which cleave the glycoside and amide bonds of mature peptidoglycan (reviewed in [PMID 22126997]). There is a significant turnover of peptidoglycan during cell growth and this is accompanied by recycling of the turnover products for reuse (see peptidoglycan recycling I and muropeptide degradation).

Reviews: [PMID 1779930, 9529891, 11320055, 16351056, 17658458, 18081839, 22126997, 22203377, 26370943, 27449418, 32424210]
